A biochemical reaction

## Equation
L-Serine + Selenohomocysteine <=> L-Selenocystathionine + H2O

## Compounds
H2O (C00001, H2O)
L-Serine (C00065, C3H7NO3)
Selenohomocysteine (C05698, C4H9NO2Se)
L-Selenocystathionine (C05699, C7H14N2O4Se)

## Substrate-product pairs
Selenohomocysteine / L-Selenocystathionine (RC00056)
L-Serine / L-Selenocystathionine (RC01246)

This reaction is L-serine hydro-lyase (adding homocysteine).
KEGG reaction R04942

## Enzymes
cystathionine beta-synthase (EC 4.2.1.22)

## Orthologs
cystathionine beta-synthase (CBS, K01697): human CBS; budding yeast CYS4
cysteine synthase / O-phosphoserine sulfhydrylase / cystathionine beta-synthase (cysO, K10150)

## Comment
multi-step reaction
